Organism: Saccharomyces cerevisiae S288C
Assembly: Heterotetramer

Components:
AME1 (Inner kinetochore subunit AME1, UniProt P38313), 1 copy
OKP1 (Inner kinetochore subunit OKP1, UniProt P53298), 1 copy
CTF19 (Inner kinetochore subunit CTF19, UniProt Q02732), 1 copy
MCM21 (Inner kinetochore subunit MCM21, UniProt Q06675), 1 copy

Evidence: biological system reconstruction evidence based on inference from background scientific knowledge used in manual assertion (ECO:0005547)
References: PMID 16932742, PMID 14633972

Complex: COMA complex
Complex Portal accession: CPX-1187
Also called: Ctf19-Okp1-Mcm21-Ame1 complex

Heterotetrameric subcomplex of a larger central kinetochore CTF19 complex (CPX-1156). COMA is part of a tridentate linker layer, which also contains the Ndc80 (CPX-548) and MIND (CPX-1186) complexes. Although the COMA, MIND, and Ndc80 complexes assemble independently, evidence suggests subsequent interactions. COMA is a platform onto which outer kinetochore proteins assemble, including microtubule-binding proteins. It is proposed to have a distinct function with respect to force generation and microtubule attachment. In the absence of COMA, there is bipolar binding without the generation of sufficient pulling force to cause centromere stretching and transient sister-chromatid separation. COMA requires CBF3 complex (CPX-1898) for assembly onto centromeric DNA. Different combinations of COMA subunits have been found, which may reflect the regulated steps in kinetochore assembly.

Gene Ontology: COMA complex (GO:0000817); attachment of spindle microtubules to kinetochore (GO:0008608)